Organism: Homo sapiens

Regulation collected from pathway and interaction resources:
1. E2F4 (Transcription factor E2F4) regulates transcription of [this gene product] [HTRIdb; PMID 17531812]

Intercellular roles and location: intracellular

Target: CDRT15
Identifier: Q96T59
Protein name: CMT1A duplicated region transcript 15 protein